CTRG_01736 regulon
Candida tropicalis MYA 3404, YEASTRACT+

Systematic name: CTRG_01736
Product: cAMP-dependent protein kinase catalytic subunit
Targets: 9 genes: 0 with DNA binding evidence, 9 with expression evidence, 0 with both
Sign: positive means that the factor raises the gene's expression

RT-PCR - wt vs TF mutant (indirect evidence; PMID 29254431). Strain MYA-3404. Condition: Spider medium, 4h, 37.C. Genes positively regulated (4):
CTRG_01780, CTRG_00478, CTRG_04523, CTRG_02293

RT-PCR - wt vs TF mutant (indirect evidence; PMID 29254431). Strain MYA-3404. Condition: Spider medium, 4h, 37.C. Genes negatively regulated (5):
CTRG_03315, CTRG_01928, CTRG_02751, CTRG_00608, CTRG_03710
